EC 1.2.3.1: aldehyde oxidase (BRENDA) (part 6 of 10)
Reaction: an aldehyde + H2O + O2 = a carboxylate + H2O2
KM in Oryctolagus cuniculus: 1.15 mM for tropylium tetrafluoroborate (ferricyanide as electron acceptor) [Banks 1986a]; 0.12 mM for 1-methyl-3-acetylpyridine (ferricyanide as electron acceptor) [Hall 1986]; 1.5 mM for N-methylnicotinamide (ferricyanide as electron acceptor) [Hall 1986]; 0.04 mM for 6-ethyl-5H-dibenz(c,e)azepine (2,6-dichlorophenol-indophenol as electron acceptor in D2O) [Thomas 1985]; 0.06 mM for 6-ethyl-5H-dibenz(c,e)azepine (2,6-dichlorophenol-indophenol as electron acceptor in H2O) [Thomas 1985]; 0.08 mM for 6-ethyl-5H-dibenz(c,e)azepine (O2 as electron acceptor in H2O) [Thomas 1985]; 0.08 mM for N-methylnicotinamide (2,6-dichlorophenol-indophenol as electron acceptor in D2O) [Thomas 1985]; 0.09 mM for 6-ethyl-5H-dibenz(c,e)azepine (O2 as electron acceptor in D2O) [Thomas 1985]; 0.26 mM for N-methylnicotinamide (O2 as electron acceptor in D2O) [Thomas 1985]; 0.32 mM for N-methylnicotinamide (2,6-dichlorophenol-indophenol as electron acceptor in H2O) [Thomas 1985]; 0.45 mM for N-methylnicotinamide (O2 as electron acceptor in H2O) [Thomas 1985]; 0.66 mM for N-methylnicotinamide [Felsted 1973]; 0.2 mM for 6-methylthiopurine (O2 as electron acceptor) [Loo 1967]; 0.3 mM for 6-methylthiopurine (2,6-dichlorophenol indophenol as electron acceptor) [Loo 1967]; 0.008 mM for retinal [Huang 1999]; 0.008 mM for all-trans-retinal [Tomita 1993]; 0.013 mM for 9-cis retinal [Tomita 1993]; 0.22 mM for purine [Tomita 1993]; 0.9 mM for 13-cis retinal [Tomita 1993]; 1.4 mM for hypoxanthine [Tomita 1993]; 1.7 mM for xanthine [Tomita 1993]; 7 mM for N-methylnicotinamide [Tomita 1993]; 0.0103 mM for benzaldehyde (pH 7.8, determined according to Eadie-Hofstee) [Kadam 2008]; 0.0107 mM for benzaldehyde (pH 7.8, determined according to Hanes) [Kadam 2008]; 0.0147 mM for benzaldehyde (pH 7.8, determined according to Lineweaver-Burk) [Kadam 2008]; 0.0074 mM for cinchonidine (wild type enzyme, in 80 mM phosphate buffer, pH 7.4, at 37°C) [Fukiya 2010]; 0.0352 mM for (+)-4-(4-cyanoanilino)-5,6-dihydro-7-hydroxy-7H-cyclopenta[d]-pyrimidine (mutant enzyme A1081V, in 80 mM phosphate buffer, pH 7.4, at 37°C) [Fukiya 2010]; 0.147 mM for (+)-4-(4-cyanoanilino)-5,6-dihydro-7-hydroxy-7H-cyclopenta[d]-pyrimidine (wild type enzyme, in 80 mM phosphate buffer, pH 7.4, at 37°C) [Fukiya 2010]; 0.005 mM for phenanthridine (methanol, pH 7.4, at 35°C) [Rashidi 2013]; 0.00625 mM for phenanthridine (pyridine, pH 7.4, at 35°C) [Rashidi 2013]; 0.0063 mM for phenanthridine (acetonitrile, pH 7.4, at 35°C) [Rashidi 2013]
KM in Oryctolagus cuniculus: 0.00666 mM for phenanthridine (dioxane, pH 7.4, at 35°C) [Rashidi 2013]; 0.00769 mM for phenanthridine (2-propanol, pH 7.4, at 35°C) [Rashidi 2013]; 0.00833 mM for phenanthridine (1-propanol, pH 7.4, at 35°C) [Rashidi 2013]; 0.00833 mM for phenanthridine (ethanol, pH 7.4, at 35°C) [Rashidi 2013]; 0.01 mM for phenanthridine (N-N-dimethylformamide, pH 7.4, at 35°C) [Rashidi 2013]; 0.011 mM for phenanthridine (phosphate buffer, pH 7.4, at 35°C) [Rashidi 2013]; 0.011 mM for phenanthridine (tetrahydrofuran, pH 7.4, at 35°C) [Rashidi 2013]; 0.072 mM for methotrexate (pH 7.5, 37°C) [Choughule 2015]
kcat in Oryctolagus cuniculus: 0.447 s-1 for N-methylnicotinamide (electron acceptor: cytochrome c) [Tomita 1993]; 1.14 s-1 for N-methylnicotinamide (electron acceptor: nitro blue tetrazolium) [Tomita 1993]; 1.81 s-1 for N-methylnicotinamide (electron acceptor: dichlorophenolinodphenol) [Tomita 1993]; 1.97 s-1 for N-methylnicotinamide (electron acceptor: ferricyanide) [Tomita 1993]; 84 s-1 for methotrexate (pH 7.5, 37°C) [Choughule 2015]
Specific activity in Oryctolagus cuniculus: 0.063 µmol/min/mg (N1-methylnicotinamide oxidation with ferricyanide as electron acceptor) [Banks 1986a]; 0.155 µmol/min/mg (tropylium ion oxidation with ferricyanide as electron acceptor) [Banks 1986a]; 0.006 µmol/min/mg (chromate reductase activity) [Banks 1986b]; 0.12 µmol/min/mg (ferricyanide reduction) [Banks 1986b]; 1.91 µmol/min/mg [Felsted 1973]; 0.087 µmol/min/mg (pH 7.8) [Kadam 2008]; in the case of all organic solvents, the activity of aldehyde oxidase decreases when the concentration of the solvent increases in the reaction medium [Rashidi 2013]
Function in Oryctolagus cuniculus: physiological function (the amount of AOX1 in human liver is similar to rabbit liver, while the metabolism of methotrexate in rabbit liver cytosol is several orders of magnitude higher than any of the other species tested) [Choughule 2015]
Localisation in Oryctolagus cuniculus: cytosol [Sugihara 1999, BRENDA reference 390380, Tatsumi 1987, Kitamura 1984a, Kitamura 1984b, Tatsumi 1983, Dick 2005, Garattini 2008, Graessler 2007]; cytoplasm [Huang 1999, Tomita 1993]
Source tissue in Oryctolagus cuniculus: liver [Sugihara 1999, BRENDA reference 390380, Stell 1989, Tatsumi 1987, Banks 1986a, Banks 1986b, Tatsumi 1986, Hall 1986, Thomas 1985, Angelino 1985, Kitamura 1984a, Kitamura 1984b, Taylor 1984, Tatsumi 1983, Gormley 1983, Barber 1982, Romeo 1974, Felsted 1973, Massey 1973, Krenitsky 1972, Arneson 1970, Rajagopalan 1968, Loo 1967, Tomita 1993, Dick 2005]; liver [Garattini 2008, Graessler 2007, Kadam 2008, Rashidi 2013, Choughule 2015]; brain stem (high expression) [Huang 1999]; cerebellum [Huang 1999]; cerebral cortex [Huang 1999]; eye [Huang 1999]; heart [Huang 1999]; kidney [Huang 1999]; liver (high expression) [Huang 1999]; lung (high expression) [Huang 1999]; muscle (low expression) [Huang 1999]; pancreas [Huang 1999]; spinal cord (high expression) [Huang 1999]; stomach (low expression) [Huang 1999]; testis [Huang 1999]
Variants in Oryctolagus cuniculus: A1081V (the mutant completely loses the high cinchonidine oxidation activity of the wild type enzyme) [Fukiya 2010]
Subunits in Oryctolagus cuniculus: dimer [Huang 1999]; dimer (2 * 135000, SDS-PAGE) [Tomita 1993]
Molecular weight in Oryctolagus cuniculus: 260000 Da (disc gel electrophoresis) [Felsted 1973]; 270000-280000 Da (sedimentation equilibrium) [Massey 1973]; 280000 Da (sedimentation equilibrium) [Rajagopalan 1968]; 135000 Da (2 * 135000, SDS-PAGE) [Tomita 1993]; 270000 Da (gel filtration) [Tomita 1993]
pH optimum in Oryctolagus cuniculus: 7 (assay at) [Stell 1989]; 7.8 (assay at) [Banks 1986a]; 7.4 [Tatsumi 1986, Kitamura 1984a, Kitamura 1984b]; 6.8 [Hall 1986, Krenitsky 1972]; 9 [Thomas 1985, Felsted 1973]; 7.8 [Angelino 1985, Gormley 1983, Felsted 1973, Rajagopalan 1968]; the manner of the enzyme activity in the hydro-organic mixtures at different pHs is almost similar to that observed in the phosphate buffer system [Rashidi 2013]; 9 (phosphate buffer with no added organic solvent shows the highest aldehyde oxidase activity) [Rashidi 2013]
pH range in Oryctolagus cuniculus: 7-9 [Stell 1989]; 6-9 (aldehyde oxidase active in either the organic solvent-free buffer or all nine water-miscible organic solvents, lowest enzyme activity is obtained at pH 6.0 with acetonitrile) [Rashidi 2013]
Temperature optimum in Oryctolagus cuniculus: 30 °C (assay at) [Stell 1989]; 25 °C [Tatsumi 1986, Angelino 1985]; 37 °C [Kitamura 1984a, Kitamura 1984b]
Temperature range in Oryctolagus cuniculus: reduction in the enzyme activity at all temperatures in the presence of all organic solvents, except methanol and acetonitrile, enzyme activity in the presence of these two solvents increases with a rise in temperature up to 45°C followed by a marked reduction at 55°C, behavior of aldehyde oxidase is similar to that in the organic solvent free buffer solution [Rashidi 2013]; 25-55 °C (in the organic solvent-free buffer, a significant increase in the aldehyde oxidase activity observable as temperature raises up to 45°C while enzyme activity decreases almost to zero when the reaction temperature is elevated to 55°C) [Rashidi 2013]
pH stability in Oryctolagus cuniculus: 7-9 [Stell 1989]
Thermal stability in Oryctolagus cuniculus: incubation of aldehyde oxidase in all water-miscible organic solvents results in a marked loss of the catalytic activity, residual activity of aldehyde oxidase in the presence of dioxane, ethanol, N,N-dimethylformamide, and pyridine is 16%, 10%, 12%, and 17% after 24 h at 35°C [Rashidi 2013]; 35 °C (the activity remains almost unchanged after 24 h in the absence of organic solvents at 35°C, enzyme is relatively stable in the presence of methanol, 2-propanol and acetonitrile) [Rashidi 2013]; 55 °C (at 55°C, the enzyme undergoes a conformational change producing an inactive form, conversion is reversible) [Rashidi 2013]
Stability in Oryctolagus cuniculus: immobilization on n-octylamine Sepharose 4B and gelatin cross-linked with glutaraldehyde, low operational and storage stability, low product yield [Thomas 1985]
Storage in Oryctolagus cuniculus: 30°C, pH 7.8, phosphate or diphosphate buffer, 4 days, 50% activity [Angelino 1985]; 30°C, pH 9.0, diphosphate or borate buffer, 13 days, 50% activity [Angelino 1985]; 30°C, pH 9.0, Tris-HCl buffer, 17 days, 50% activity [Angelino 1985]; 4°C, pH 7.8, phosphate or diphosphate buffer, 34 days, 50% activity [Angelino 1985]; 4°C, pH 9.0, borate buffer, 108 days, 50% activity [Angelino 1985]; 4°C, pH 9.0, diphosphate buffer, 87 days, 50% activity [Angelino 1985]; 4°C, pH 9.0, Tris-HCl buffer, 245 days, 50% activity [Angelino 1985]; storage leeds to polymerization, prevention is achieved with thiol reagents like 5 mM cysteine [Felsted 1973]
Organic solvents in Oryctolagus cuniculus: Methanol (concentration of half inactivation = 0.5%) [Rashidi 2013]; in the case of all organic solvents, the activity of aldehyde oxidase decreased when the concentration of the solvent increased in the reaction medium [Rashidi 2013]; N,N-dimethylformamide (concentration of half inactivation = 13.3%) [Rashidi 2013]; Pyridine (concentration of half inactivation = 0.5%) [Rashidi 2013]; tetrahydrofuran (concentration of half inactivation = 0.5%) [Rashidi 2013]
Crystal structure in Oryctolagus cuniculus: homology modeling of structure [Choughule 2015]
Cloning in Oryctolagus cuniculus: expressed in Escherichia coli M15 cells [Fukiya 2010]
Purification in Oryctolagus cuniculus: to homogeneity, chromatography techniques [Huang 1999]; Ni affinity column chromatography [Fukiya 2010]; partially purified by heat treatment and ammonium sulfate precipitation [Rashidi 2013]
Application in Oryctolagus cuniculus: pharmacology (metabolic inactivation of neonicotinoid insecticide substrates by enzyme system coupled with Drosophila nicotinic acetylcholine receptor) [Honda 2006]
Names used in Oryctolagus cuniculus: AO [Barber 1982]; AOX1 [Garattini 2008, Graessler 2007, Fukiya 2010, Rashidi 2013, Choughule 2015]; aldehyde oxidase 1 [Graessler 2007, Fukiya 2010]

Protein in Rattus norvegicus: studied in [Maia 2002, Wroczynski 2000, BRENDA reference 390380, Tatsumi 1987, Kitamura 1984a, Stanulovic 1971, Prabhu 2005, Neumeier 2006, Klecker 2006, Dick 2005, Dick 2006, Graessler 2007, Itoh 2009a, Itoh 2009b, Kadam 2008, Sorouraddin 2010, Li 2009, Hamzeh-Mivehroud 2013, Zhang 2018]; Aox1 (Q9Z0U5) [Wright 1999, Kundu 2007]; Aox1 (Q9Z0U5) (study on ten different strains) [Sasaki 2006]; marked variations in enzyme activity of different strains [Sugihara 2006]; Donryu strain rats [Hoshino 2007]; Aox2 (Q5QE78), Aox4 (Q5QE79), Aox3 (Q5QE80), Aox1 (Q9Z0U5) (Wistar rats and Donryu rats; Aox2 (Q5QE78): Wistar rats and Donryu rats; Aox4 (Q5QE79): Wistar rats and Donryu rats; Aox3 (Q5QE80): Wistar rats and Donryu rats; Aox1 (Q9Z0U5): Wistar rats and Donryu rats) [Garattini 2008]; Sea:SD rats [Tayama 2007b]; male sprague-dawley rats [Li 2008]; Wistar strain rats [Itoh 2007]
Natural substrates and products in Rattus norvegicus: enzyme plays an important role in the biotransformation of drugs and xenobiotics, e.g. antiviral, antimalarial and antitumour compounds and nicotine [Maia 2002, Wright 1999]; enzyme is of interest as a source of the reactive oxygen species, hydrogen peroxide and the superoxide anion [Wright 1999]; 3 brimonidine + 4 H2O + 4 O2 -> 2-oxobrimonidine + 3-oxobrimonidine + 2,3-dioxobrimonidine + 4 H2O2 [BRENDA reference 390380]
Substrates and products in Rattus norvegicus: 1-methoxy-2-naphthaldehyde + H2O + O2 -> 1-methoxy-2-naphthoic acid + H2O2 [Wroczynski 2000]; 2-naphthaldehyde + H2O + O2 -> 2-naphthoic acid + H2O2 [Wroczynski 2000]; 3-methoxy-2-naphthaldehyde + H2O + O2 -> 3-methoxy-2-naphthoic acid + H2O2 [Wroczynski 2000]; 6-dimethyloamino-2-naphthaldehyde + H2O + O2 -> 6-dimethylamino-2-naphthoic acid + H2O2 [Wroczynski 2000]; 6-methoxy-2-naphthaldehyde + H2O + O2 -> 6-methoxy-2-naphthoic acid + H2O2 [Wroczynski 2000]; 7-methoxy-1-naphthaldehyde + H2O + O2 -> 7-methoxy-2-naphthoic acid + H2O2 [Wroczynski 2000]; anthracene-9-carboxaldehyde + H2O + O2 -> anthracene-9-carboxylate + H2O2 [Wroczynski 2000]; phenanthrene-9-carboxaldehyde + H2O + O2 -> phenanthrene-9-carboxylate + H2O2 [Wroczynski 2000]; imidacloprid + H2O + O2 + N-methylnicotinamide -> nitroso-imidacloprid + amino-imidacloprid + H2O2 + ? [Wright 1999]; N1-methylnicotinamide + H2O + O2 -> N1-methyl-2-pyridone-5-carboxamide + N1-methyl-4-pyridone-3-carboxamide + H2O2 [Wright 1999, Stanulovic 1971, Garattini 2008, Tayama 2007b]; acetophenone oxime + H2O + 2-hydroxypyrimidine -> acetophenone + NH3 [Tatsumi 1987]; electron donor + nicotinamide N-oxide -> nicotinamide + electron acceptor (2-hydroxypyrimidine as electron acceptor) [Kitamura 1984a]; pyridoxal + H2O + O2 -> 4-pyridoxic acid + H2O2 [Stanulovic 1971]; zebularine + H2O + O2 -> uridine + H2O2 (product: major catabolic route for oral antitumor agent zebularine) [Klecker 2006]; (S)-RS-8359 + H2O + O2 -> 2-keto-(S)-RS-8359 + H2O2 (i.e. 4-([(7S)-7-hydroxy-6,7-dihydro-5H-cyclopenta[d]pyrimidin-4-yl]amino)benzonitrile, reversible inhibitor of monoamine oxidase A. Remarkable strain differences in activity on substrate, correlating in part with expressed levels of protein) [Sasaki 2006]; imidacloprid + H2O + O2 + N-methylnicotinamide -> nitroso-imidacloprid + amino-imidacloprid + H2O2 + ? (product: in presence of N-methylnicotinamide, ratio of amino- to nitroso-products is 23 to 14) [Dick 2005]; clothianidin + NMNH -> nitroso-clothianidin + amino-clothianidin + ? [Dick 2006]; imidacloprid + NMNH -> nitroso-imidacloprid + amino-imidacloprid + ? [Dick 2006]; a wide variety of xenobiotics may serve as electron acceptors instead of molecular oxygen. Enzyme reduces nitroguanidines to both nitroso- and aminoguanidines, while nitromethylens are reduced only to the corrsponding nitroso metabolites. Reduction of nitroguanidines to amino metabolites depends on enzyme concentration [Dick 2006]
Substrates and products in Rattus norvegicus: nitenpyram + NMNH -> nitroso-nitenpyram + amino-nitenpyram + ? [Dick 2006]; N1-methylnicotinamide + H2O + O2 -> N1-methyl-2-pyridone-5-carboxamide + N1-methyl-4-pyridone-3-carboxamide + ? (variations in the ratio of the amount of pyridones to the total amount of NMN and pyridones in urine are closely related to the enzyme activity) [Sugihara 2006]; p-dimethyl aminocinnamaldehyde + H2O + O2 -> ? + H2O2 [Kundu 2007]; (S)-RS-8359 -> ? (enzyme shows a monophasic pattern in Eadie-Hofstee plots of the (S)-enantiospecific 2-oxidation activity of RS-8359) [Hoshino 2007]; (S)-RS-8359 + H2O + O2 -> 2-keto-(S)-RS-8359 + H2O2 (Donryu rats show a dimorphic pattern for the 2-oxidation activity of RS-8359) [Garattini 2008]; benzaldehyde + H2O + O2 -> benzoate + H2O2 [Garattini 2008, Tayama 2007b]; methotrexate + H2O + O2 -> ? [Garattini 2008]; low and negligible quinine-oxidizing activity [Garattini 2008]; methotrexate + H2O + O2 -> 7-hydroxymethotrexate + H2O2 [Tayama 2007b]; 4-(dimethylamino)-cinnamaldehyde + H2O + O2 -> ? [Li 2008]; (S)-RS-8359 -> ? [Itoh 2007]; (S)-4-(4-cyanoanilino)-5,6-dihydro-7-hydroxy-7H-cyclopenta[d]-pyrimidine + H2O + O2 -> ? + H2O2 (i.e. S-8359) [Itoh 2009a]; vanillin + H2O + O2 -> vanillic acid + H2O2 [Itoh 2009a]; 4-(4-cyanoanilino)-5,6-dihydro-7-hydroxy-7H-cyclopenta[d]-pyrimidine + H2O + O2 -> ? + H2O2 (i.e. RS-8359, 2-oxidation of the S-enantiomer) [Itoh 2009b]; benzaldehyde + 2 ferricyanide + H2O -> benzoate + 2 ferrocyanide + 2 H+ [Kadam 2008]; phenanthridine N-oxide is not metabolized by the enzyme [Sorouraddin 2010]; phenanthridine + H2O + O2 -> phenanthridinone + H2O2 [Sorouraddin 2010]; 4-(dimethylamino)cinnamaldehyde + H2O + O2 -> ? [Li 2009]; 4-(dimethylamino)cinnamaldehyde + nitrite + H2O + O2 -> ? + nitric oxide (in the presence of typical aldehyde substrates like 4-(dimethylamino)cinnamaldehyde or NADH, aldehyde oxidase reduces nitrite to nitric oxide) [Li 2009]; NADH + nitrite + H2O + O2 -> ? + nitric oxide (in the presence of typical aldehyde substrates like 4-(dimethylamino)cinnamaldehyde or NADH, aldehyde oxidase reduces nitrite to nitric oxide. NADH reacts with aldehyde oxidase at the FAD site of the enzyme) [Li 2009]; phenanthridine + H2O + O2 -> ? (inhibitory effects of 15 flavonoids on the activity of rat liver aldehyde oxidase assessed, glycosylated flavonoids show relatively weaker inhibition, quantitative structureactivity relationship studies performed to elucidate the important structural properties responsible for the observed inhibitory effects) [Hamzeh-Mivehroud 2013]
Substrates and products in Rattus norvegicus: 2-[(6-[[6-(1-methyl-1H-pyrazol-4-yl)[1,2,4]triazolo[4,3-a]pyridin-3-yl]sulfanyl]quinolin-3-yl)amino]ethan-1-ol + H2O + O2 -> ? + H2O2 [Zhang 2018]; 6-[[6-(1-methyl-1H-pyrazol-4-yl)[1,2,4]triazolo[4,3-a]pyridin-3-yl]sulfanyl]-N-(oxetan-3-yl)quinolin-3-amine + H2O + O2 -> ? + H2O2 [Zhang 2018]; 6-[[6-(1-methyl-1H-pyrazol-4-yl)[1,2,4]triazolo[4,3-a]pyridin-3-yl]sulfanyl]-N-(oxolan-3-yl)quinolin-3-amine + H2O + O2 -> ? + H2O2 [Zhang 2018]; 6-[[6-(1-methyl-1H-pyrazol-4-yl)[1,2,4]triazolo[4,3-a]pyridin-3-yl]sulfanyl]-N-[(oxolan-3-yl)methyl]quinolin-3-amine + H2O + O2 -> ? + H2O2 [Zhang 2018]; 6-[[6-(1-methyl-1H-pyrazol-4-yl)[1,2,4]triazolo[4,3-a]pyridin-3-yl]sulfanyl]quinoline + H2O + O2 -> ? + H2O2 [Zhang 2018]
Cofactors in Rattus norvegicus: FAD [Wroczynski 2000, Wright 1999, Li 2009]; molybdopterin [Wright 1999]
Metals and ions in Rattus norvegicus: Fe2+ (2 Fe/S iron centres) [Wright 1999]; Mo5+ [Wright 1999]
Activators (+) in Rattus norvegicus: methyl methanesulfonate (causes induction of liver aldehyde oxidase) [Garattini 2008]; fatty liver disease is associated with elevated hepatic AOX1 [Garattini 2008]; N-methyl-N'-nitro-N-nitrosoguanidine (causes induction of liver aldehyde oxidase) [Garattini 2008]; N-methyl-N-nitrosourea (causes induction of liver aldehyde oxidase) [Garattini 2008]; under acidic conditions or with mild hypoxia increased NO generation by aldehyde oxidase occurs. NO formation by aldehyde oxidase increases linearly with the increase in nitrite concentration [Li 2008]; high aldehyde oxidase activity groups are the WKAH/Hkm, WKY/Izm, LEW/CrlCrlj, Crlj:WI, Jcl:Wistar, and Wistar-Imamichi strains [Itoh 2007]
Inhibitors (-) in Rattus norvegicus: 5-benzylacyclouridine (50% inhibition at about 0.3 mM) [Klecker 2006]; raloxifene (50% inhibition above 1100 nM) [Klecker 2006]; menadione [Kundu 2007]; adiponectin (downregulates AOX1 expression by activating peroxisome proliferator-activated receptor-alpha) [Garattini 2008]; under alkaline conditions, prominent inhibition of NO generation by aldehyde oxidase occurs [Li 2008]; raloxifene (aldehyde oxidase inhibitor, significantly decreases NO generation from nitrite in heart or liver) [Li 2008]; low aldehyde oxidase activity groups are the Slc:Wistar, Crl:SD, F344/DuCrlCrlj, and Slc:SD strains [Itoh 2007]; selenium (enzyme activity towards substrates (S)-4-(4-cyanoanilino)-5,6-dihydro-7-hydroxy-7H-cyclopenta[d]-pyrimidine and vanillin is increased by selenium deficiency to 250% of initial rate, and this corresponds to an increase of Aox1 protein level, but not to a decrease in mRNA level) [Itoh 2009a]; raloxifene (inhibits substrate binding at the molybdenum site of the enzyme) [Li 2009]; catechin [Hamzeh-Mivehroud 2013]; daidzein [Hamzeh-Mivehroud 2013]; epicatechin [Hamzeh-Mivehroud 2013]; genistein [Hamzeh-Mivehroud 2013]; hesperetin [Hamzeh-Mivehroud 2013]; hesperidin [Hamzeh-Mivehroud 2013]; hyperoside [Hamzeh-Mivehroud 2013]; menadione (standard aldehyde oxidase inhibitor) [Hamzeh-Mivehroud 2013]; morin [Hamzeh-Mivehroud 2013]; myricetin [Hamzeh-Mivehroud 2013]; naringenin [Hamzeh-Mivehroud 2013]; quercetin [Hamzeh-Mivehroud 2013]; rutin [Hamzeh-Mivehroud 2013]; silibinin [Hamzeh-Mivehroud 2013]; vitexin [Hamzeh-Mivehroud 2013]
IC50 in Rattus norvegicus: 0.0037 mM for menadione (pH 7.0 and 37°C) [Hamzeh-Mivehroud 2013]; 0.00437 mM for quercetin (pH 7.0 and 37°C) [Hamzeh-Mivehroud 2013]; 0.00468 mM for genistein (pH 7.0 and 37°C) [Hamzeh-Mivehroud 2013]; 0.0049 mM for myricetin (pH 7.0 and 37°C) [Hamzeh-Mivehroud 2013]; 0.00933 mM for naringenin (pH 7.0 and 37°C) [Hamzeh-Mivehroud 2013]; 0.0123 mM for catechin (pH 7.0 and 37°C) [Hamzeh-Mivehroud 2013]; 0.01585 mM for morin (pH 7.0 and 37°C) [Hamzeh-Mivehroud 2013]; 0.0166 mM for epicatechin (pH 7.0 and 37°C) [Hamzeh-Mivehroud 2013]; 0.01995 mM for hyperoside (pH 7.0 and 37°C) [Hamzeh-Mivehroud 2013]; 0.02042 mM for hesperidin (pH 7.0 and 37°C) [Hamzeh-Mivehroud 2013]; 0.02399 mM for hesperetin (pH 7.0 and 37°C) [Hamzeh-Mivehroud 2013]; 0.02455 mM for daidzein (pH 7.0 and 37°C) [Hamzeh-Mivehroud 2013]; 0.0271 mM for rutin (pH 7.0 and 37°C) [Hamzeh-Mivehroud 2013]; 0.03802 mM for silibinin (pH 7.0 and 37°C) [Hamzeh-Mivehroud 2013]; 0.0389 mM for vitexin (pH 7.0 and 37°C) [Hamzeh-Mivehroud 2013]
KM in Rattus norvegicus: 0.355 mM for N-methylnicotinamide (female rat liver enzyme after reduction with DTT) [Wright 1999]; 0.36 mM for N-methylnicotinamide (male rat liver enzyme after reduction with DTT) [Wright 1999]; 0.538 mM for N-methylnicotinamide (male rat liver enzyme) [Wright 1999]; 1.063 mM for N-methylnicotinamide (female rat liver enzyme) [Wright 1999]; 1.895 mM for N-methylnicotinamide (female rat liver enzyme after reduction with DTT and reoxidation with 4,4'-dithiodipyridine) [Wright 1999]; 0.011 mM for zebularine (female, pH 7.5, 37°C) [Klecker 2006]; 0.011 mM for zebularine (male, pH 7.5, 37°C) [Klecker 2006]; 0.0804 mM for (S)-RS-8359 (pH 7.4, 37°C, enzyme from Wistar-Imamichi strain, ratio Vmax/Km 1.98 microl per min and mg) [Sasaki 2006]; 0.0813 mM for (S)-RS-8359 (pH 7.4, 37°C, enzyme from Jcl:Wistar strain, ratio Vmax/Km 1.00 microl per min and mg) [Sasaki 2006]; 0.0833 mM for (S)-RS-8359 (pH 7.4, 37°C, enzyme from Crj:Wistar strain, ratio Vmax/Km 1.46 microl per min and mg) [Sasaki 2006]; 0.1046 mM for (S)-RS-8359 (pH 7.4, 37°C, enzyme from LEW:Crj strain, ratio Vmax/Km 0.58 microl per min and mg) [Sasaki 2006]; 0.14 mM for (S)-RS-8359 (pH 7.4, 37°C, enzyme from F344/DuCrj strain, ratio Vmax/Km 0.01 microl per min and mg) [Sasaki 2006]; 0.17 mM for (S)-RS-8359 (pH 7.4, 37°C, enzyme from Slc:SD strain, ratio Vmax/Km 0.09 microl per min and mg) [Sasaki 2006]; 0.173 mM for (S)-RS-8359 (pH 7.4, 37°C, enzyme from Crj:SD strain, ratio Vmax/Km 0.06 microl per min and mg) [Sasaki 2006]; 0.052 mM for clothianidin (aminoguanidine formation, pH 7.4, 37°C) [Dick 2006]; 0.084 mM for nitenpyram (aminoguanidine formation, pH 7.4, 37°C) [Dick 2006]; 0.16 mM for imidacloprid (aminoguanidine formation, pH 7.4, 37°C) [Dick 2006]; 1.03 mM for clothianidin (nitrosoguanidine formation, pH 7.4, 37°C) [Dick 2006]; 2.41 mM for nitenpyram (nitrosoguanidine formation, pH 7.4, 37°C) [Dick 2006]; 2.99 mM for imidacloprid (nitrosoguanidine formation, pH 7.4, 37°C) [Dick 2006]; 0.0238 mM for (S)-RS-8359 [Hoshino 2007]; 0.014 mM for Vanillin (pH 7.4, 37°C) [Itoh 2009a]; 0.0158 mM for Vanillin (pH 7.4, 37°C, enzyme isolated from animals fed with a selenium-deficient diet) [Itoh 2009a]; 0.0341 mM for (S)-4-(4-cyanoanilino)-5,6-dihydro-7-hydroxy-7H-cyclopenta[d]-pyrimidine (pH 7.4, 37°C) [Itoh 2009a]; 0.0407 mM for (S)-4-(4-cyanoanilino)-5,6-dihydro-7-hydroxy-7H-cyclopenta[d]-pyrimidine (pH 7.4, 37°C, enzyme isolated from animals fed with a selenium-deficient diet) [Itoh 2009a]
KM in Rattus norvegicus: 0.0043 mM for 4-(4-cyanoanilino)-5,6-dihydro-7-hydroxy-7H-cyclopenta[d]-pyrimidine (chimeric rat/monkey enzyme, high affinity value, pH 6.0, 37°C) [Itoh 2009b]; 0.0171 mM for 4-(4-cyanoanilino)-5,6-dihydro-7-hydroxy-7H-cyclopenta[d]-pyrimidine (chimeric rat/monkey enzyme, low affinity value, pH 6.0, 37°C) [Itoh 2009b]; 0.0363 mM for 4-(4-cyanoanilino)-5,6-dihydro-7-hydroxy-7H-cyclopenta[d]-pyrimidine (chimeric monkey/rat enzyme, pH 6.0, 37°C) [Itoh 2009b]; 0.0528 mM for 4-(4-cyanoanilino)-5,6-dihydro-7-hydroxy-7H-cyclopenta[d]-pyrimidine (wild-type, pH 6.0, 37°C) [Itoh 2009b]; 0.0096 mM for 4-(dimethylamino)cinnamaldehyde (in the presence of 1 mM nitrite, at pH 6.0 and 37°C) [Li 2009]; 0.024 mM for NADH (in the presence of 1 mM nitrite, at pH 6.0 and 37°C) [Li 2009]; 2.7 mM for nitrite (in the presence of 0.1 mM NADH, at pH 6.0 and 37°C) [Li 2009]; 3.3 mM for nitrite (in the presence of 0.05 mM 4-(dimethylamino)cinnamaldehyde, at pH 6.0 and 37°C) [Li 2009]; 0.001 mM for 6-[[6-(1-methyl-1H-pyrazol-4-yl)[1,2,4]triazolo[4,3-a]pyridin-3-yl]sulfanyl]-N-(oxetan-3-yl)quinolin-3-amine (liver cytosol, pH not specified in the publication, temperature not specified in the publication) [Zhang 2018]; 0.0011 mM for 6-[[6-(1-methyl-1H-pyrazol-4-yl)[1,2,4]triazolo[4,3-a]pyridin-3-yl]sulfanyl]-N-(oxolan-3-yl)quinolin-3-amine (liver cytosol, pH not specified in the publication, temperature not specified in the publication) [Zhang 2018]; 0.004 mM for 6-[[6-(1-methyl-1H-pyrazol-4-yl)[1,2,4]triazolo[4,3-a]pyridin-3-yl]sulfanyl]-N-[(oxolan-3-yl)methyl]quinolin-3-amine (liver cytosol, pH not specified in the publication, temperature not specified in the publication) [Zhang 2018]; 0.0055 mM for 2-[(6-[[6-(1-methyl-1H-pyrazol-4-yl)[1,2,4]triazolo[4,3-a]pyridin-3-yl]sulfanyl]quinolin-3-yl)amino]ethan-1-ol (liver cytosol, pH not specified in the publication, temperature not specified in the publication) [Zhang 2018]; 0.064 mM for 6-[[6-(1-methyl-1H-pyrazol-4-yl)[1,2,4]triazolo[4,3-a]pyridin-3-yl]sulfanyl]quinoline (liver cytosol, pH not specified in the publication, temperature not specified in the publication) [Zhang 2018]
Specific activity in Rattus norvegicus: 1.08 µmol/min/mg (liver homogenate) [Kundu 2007]; 1.8 µmol/min/mg (1667fold purified enzyme) [Kundu 2007]
Function in Rattus norvegicus: metabolism (3-substituted quinoline triazolopyridine compounds used as c-Met kinase inhibitors are subject to aldehyde oxidase-mediated metabolism. Several compounds are unstable in monkey liver cytosolic incubations. Small electron-donating groups at the 3-quinoline moiety make the analogs more susceptible to metabolism, whereas large 3-substituents may reverse the trend) [Zhang 2018]
Localisation in Rattus norvegicus: cytosol [Wroczynski 2000, BRENDA reference 390380, Tatsumi 1987, Kitamura 1984a, Klecker 2006, Sasaki 2006, Dick 2005, Kundu 2007, Hoshino 2007, Garattini 2008, Tayama 2007b, Itoh 2007, Li 2009, Zhang 2018]

References:
[Maia 2002] Maia, L.; Mira, L. Xanthine oxidase and aldehyde oxidase: A simple procedure for the simultaneous purification from rat liver (2002), Arch. Biochem. Biophys., 400, 48-53.
[Wroczynski 2000] Wroczynski, P.; Wierzchowski, J. Aromatic aldehydes as fluorogenic indicators for human aldehyde dehydrogenases and oxidases: substrate and isozyme specificity (2000), Analyst, 125, 511-516.
[Sugihara 1999] Sugihara, K.; Katsuma, Y.; Tanaka, C.; Kitamura, S. Purification and some properties of hamster liver aldehyde oxidase (1999), Biol. Pharm. Bull., 22, 1246-1248.
[Wright 1999] Wright, R.M.; Clayton, D.A.; Riley, M.G.; McManaman, J.L.; Repine, J.E. cDNA cloning, sequencing, and characterization of male and female rat liver aldehyde oxidase (rAOX1) (1999), J. Biol. Chem., 274, 3878-3886.
[BRENDA reference 390380] BRENDA reference 390380 
[Stell 1989] Stell, J.G.P.; Warne, A.J.; Lee-Woolley, C. Purification of rabbit liver aldehyde oxidase by affinity chromatography on benzamidine sepharose 6B (1989), J. Chromatogr., 475, 363-372.
[Tatsumi 1987] Tatsumi, K.; Ishigai, M. Oxime-metabolizing activity of liver aldehyde oxidase (1987), Arch. Biochem. Biophys., 253, 413-418.
[Banks 1986a] Banks, R.B.; Barnett, S.D. Tropylium tetrafluoroborate, a novel substrate for aldehyde oxidase (1986), Biochem. Biophys. Res. Commun., 140, 609-615.
[Banks 1986b] Banks, R.B.; Cooke, R.T. Chromate reduction by rabbit liver aldehyde oxidase (1986), Biochem. Biophys. Res. Commun., 137, 8-14.
[Tatsumi 1986] Tatsumi, K.; Kitamura, S. N-Hydroxy-2-acetylaminofluorene as effective inhibitor of aldehyde oxidase (1986), Biochem. Biophys. Res. Commun., 138, 312-317.
[Hall 1986] Hall, W.W.; Krenitsky, T.A. Aldehyde oxidase from rabbit liver: specificity toward purines and their analogs (1986), Arch. Biochem. Biophys., 251, 36-46.
[Thomas 1985] Thomas, H.G.; Silverman, D.N. Oxidation in H2O and D2O of 6-ethyl-5H-dibenz(c,e)azepine and 1-methylnicotinamide by aldehyde oxidase from rabbit liver (1985), Arch. Biochem. Biophys., 241, 649-655.
[Angelino 1985] Angelino, S.A.G.F.; Muller, F.; Van der Plas, H.C. Purification and immobilization of rabbit liver aldehyde oxidase (1985), Biotechnol. Bioeng., 27, 447-455.
[Kitamura 1984a] Kitamura, S.; Tatsumi, K. Involvement of liver aldehyde oxidase in the reduction of nicotinamide N-oxide (1984), Biochem. Biophys. Res. Commun., 120, 602-606.
[Kitamura 1984b] Kitamura, S.; Tatsumi, K. Reduction of tertiary amine N-oxides by liver preparations: function of aldehyde oxidase as a major N-oxide reductase (1984), Biochem. Biophys. Res. Commun., 121, 749-754.
[Taylor 1984] Taylor, S.M.; Stubley-Beedham, C.; Stell, J.G.P. Simultaneous formation of 2- and 4-quinolones from quinolinium cations catalysed by aldehyde oxidase (1984), Biochem. J., 220, 67-74.
[Tatsumi 1983] Tatsumi, K.; Kitamura, S.; Yamada, H. Sulfoxide reductase activity of liver aldehyde oxidase (1983), Biochim. Biophys. Acta, 747, 86-92.
[Gormley 1983] Gormley, P.E.; Rossitch, E.; D'Anna, M.E.; Cysyk, R. An extremely potent anilinoacridine inhibitor of aldehyde oxidase (1983), Biochem. Biophys. Res. Commun., 116, 759-764.
[Barber 1982] Barber, M.J.; Coughlan, M.P.; Rajagopalan, K.V.; Siegel, L.M. Properties of the prosthetic groups of rabbit liver aldehyde oxidase: a comparison of molybdenum hydroxylase enzymes (1982), Biochemistry, 21, 3561-3568.
[Romeo 1974] Romeo, J.; Pinphanichakarn, V.; Iwamoto, Y.; Folkers, K. Absence of coenzyme Q10 as an intrinsic component of aldehyde oxidase (1974), Biochem. Biophys. Res. Commun., 59, 1286-1291.
[Felsted 1973] Felsted, R.L.; Chu, A.E.Y.; Chaykin, S. Purification and properties of the aldehyde oxidases from hog and rabbit livers (1973), J. Biol. Chem., 248, 2580-2587.
[Massey 1973] Massey, V. Iron-sulfur flavoprotein hydrolases (1973), Iron-Sulfur Proteins (Lovenberg, W. , ed. ), 1, 301-360.
[Krenitsky 1972] Krenitsky, T.A.; Neil, S.M.; Elion, G.B.; Hitchings, G.H. A comparison of the specificities of xanthine oxidase and aldehyde oxidase (1972), Arch. Biochem. Biophys., 150, 585-599.
[Stanulovic 1971] Stanulovic, M.; Chaykin, S. Aldehyde oxidase: catalysis of the oxidation of N 1 -methylnicotinamide and pyridoxal (1971), Arch. Biochem. Biophys., 145, 27-34.
[Arneson 1970] Arneson, R.M. Substrate-induced chemiluminescence of xanthine oxidase and aldehyde oxidase (1970), Arch. Biochem. Biophys., 136, 352-360.
[Rajagopalan 1968] Rajagopalan, K.V.; Handler, P. Aldehyde oxidase (1968), Methods Enzymol., 9, 364-368.
[Loo 1967] Loo, T.L.; Lim, C.; Johns, D.G. Enzymic hydroxylation of 6-methylthiopurine by hepatic aldehyde oxidase (1967), Biochim. Biophys. Acta, 134, 467-469.
[Huang 1999] Huang, D.Y.; Furukawa, A.; Ichikawa, Y. Molecular cloning of retinal oxidase/aldehyde oxidase cDNAs from rabbit and mouse livers and functional expression of recombinant mouse retinal oxidase cDNA in E. coli (1999), Arch. Biochem. Biophys., 364, 264-272.
[Tomita 1993] Tomita, S.; Tsujita, M.; Ichikawa, Y. Retinal oxidase is identical to aldehyde oxidase (1993), FEBS Lett., 336, 272-274.
[Prabhu 2005] Prabhu, R.; Thomas, S.; Balasubramanian, K.A. Surgical stress-induced alterations in retinoid metabolism in the small intestine: role of oxygen free radicals (2005), Arch. Biochem. Biophys., 434, 299-305.
[Neumeier 2006] Neumeier, M.; Weigert, J.; Schaeffler, A.; Weiss, T.S.; Schmidl, C.; Buettner, R.; Bollheimer, C.; Aslanidis, C.; Schoelmerich, J.; Buechler, C. Aldehyde oxidase 1 is highly abundant in hepatic steatosis and is downregulated by adiponectin and fenofibric acid in hepatocytes in vitro (2006), Biochem. Biophys. Res. Commun., 350, 731-735.
[Klecker 2006] Klecker, R.W.; Cysyk, R.L.; Collins, J.M. Zebularine metabolism by aldehyde oxidase in hepatic cytosol from humans, monkeys, dogs, rats, and mice: influence of sex and inhibitors (2006), Bioorg. Med. Chem., 14, 62-66.
[Sasaki 2006] Sasaki, T.; Masubuchi, A.; Yamamura, M.; Watanabe, N.; Hiratsuka, M.; Mizugaki, M.; Itoh, K.; Tanaka, Y. Rat strain differences in stereospecific 2-oxidation of RS-8359, a reversible and selective MAO-A inhibitor, by aldehyde oxidase (2006), Biopharm. Drug Dispos., 27, 247-255.
[Dick 2005] Dick, R.A.; Kanne, D.B.; Casida, J.E. Identification of aldehyde oxidase as the neonicotinoid nitroreductase (2005), Chem. Res. Toxicol., 18, 317-323.
[Dick 2006] Dick, R.A.; Kanne, D.B.; Casida, J.E. Substrate specificity of rabbit aldehyde oxidase for nitroguanidine and nitromethylene neonicotinoid insecticides (2006), Chem. Res. Toxicol., 19, 38-43.
[Sugihara 2006] Sugihara, K.; Tayama, Y.; Shimomiya, K.; Yoshimoto, D.; Ohta, S.; Kitamura, S. Estimation of aldehyde oxidase activity in vivo from conversion ratio of N1-methylnicotinamide to pyridones, and intraspecies variation of the enzyme activity in rats (2006), Drug Metab. Dispos., 34, 208-212.
[Honda 2006] Honda, H.; Tomizawa, M.; Casida, J.E. Neo-nicotinoid metabolic activation and inactivation established with coupled nicotinic receptor-CYP3A4 and -aldehyde oxidase systems (2006), Toxicol. Lett., 161, 108-114.
[Kundu 2007] Kundu, T.K.; Hille, R.; Velayutham, M.; Zweier, J.L. Characterization of superoxide production from aldehyde oxidase: an important source of oxidants in biological tissues (2007), Arch. Biochem. Biophys., 460, 113-121.
[Hoshino 2007] Hoshino, K.; Itoh, K.; Masubuchi, A.; Adachi, M.; Asakawa, T.; Watanabe, N.; Kosaka, T.; Tanaka, Y. Cloning, expression, and characterization of male cynomolgus monkey liver aldehyde oxidase (2007), Biol. Pharm. Bull., 30, 1191-1198.
[Garattini 2008] Garattini, E.; Fratelli, M.; Terao, M. Mammalian aldehyde oxidases: genetics, evolution and biochemistry (2008), Cell. Mol. Life Sci., 65, 1019-1048.
[Tayama 2007b] Tayama, Y.; Moriyasu, A.; Sugihara, K.; Ohta, S.; Kitamura, S. Developmental changes of aldehyde oxidase in postnatal rat liver (2007), Drug Metab. Pharmacokinet., 22, 119-124.
[Graessler 2007] Graessler, J.; Fischer, S. The dual substrate specificity of aldehyde oxidase 1 for retinal and acetaldehyde and its role in ABCA1 mediated efflux (2007), Horm. Metab. Res., 39, 775-776.
[Li 2008] Li, H.; Cui, H.; Kundu, T.K.; Alzawahra, W.; Zweier, J.L. Nitric oxide production from nitrite occurs primarily in tissues not in the blood: critical role of xanthine oxidase and aldehyde oxidase (2008), J. Biol. Chem., 283, 17855-17863.
[Itoh 2007] Itoh, K.; Maruyama, H.; Adachi, M.; Hoshino, K.; Watanabe, N.; Tanaka, Y. Lack of dimer formation ability in rat strains with low aldehyde oxidase activity (2007), Xenobiotica, 37, 709-716.
[Itoh 2009a] Itoh, K.; Adachi, M.; Sato, J.; Shouji, K.; Fukiya, K.; Fujii, K.; Tanaka, Y. Effects of selenium deficiency on aldehyde oxidase 1 in rats (2009), Biol. Pharm. Bull., 32, 190-194.
[Itoh 2009b] Itoh, K.; Asakawa, T.; Hoshino, K.; Adachi, M.; Fukiya, K.; Watanabe, N.; Tanaka, Y. Functional analysis of aldehyde oxidase using expressed chimeric enzyme between monkey and rat (2009), Biol. Pharm. Bull., 32, 31-35.
[Kadam 2008] Kadam, R.; Iyer, K. Isolation of liver aldehyde oxidase containing fractions from different animals and determination of kinetic parameters for benzaldehyde (2008), Indian J. Pharm. Sci., 70, 85-88.
[Sorouraddin 2010] Sorouraddin, M.H.; Amini, K.; Naseri, A.; Asgari, D.; Rashidi, M.R. Study of aldehyde oxidase-catalyzed metabolic pathway of phenanthridine using MCR-ALS method (2010), Bioprocess Biosyst. Eng., 34, 173-177.
[Fukiya 2010] Fukiya, K.; Itoh, K.; Yamaguchi, S.; Kishiba, A.; Adachi, M.; Watanabe, N.; Tanaka, Y. A single amino acid substitution confers high cinchonidine oxidation activity comparable with that of rabbit to monkey aldehyde oxidase 1 (2010), Drug Metab. Dispos., 38, 302-307.
[Li 2009] Li, H.; Kundu, T.K.; Zweier, J.L. Characterization of the magnitude and mechanism of aldehyde oxidase-mediated nitric oxide production from nitrite (2009), J. Biol. Chem., 284, 33850-33858.
[Rashidi 2013] Rashidi, M.R.; Dehghany, M.; Dehghan, G.; Jouyban, A.; Faridi, A. Aldehyde oxidase activity and stability in water-miscible organic solvents (2013), Appl. Biochem. Biotechnol., 169, 901-910.
[Hamzeh-Mivehroud 2013] Hamzeh-Mivehroud, M.; Rahmani, S.; Rashidi, M.R.; Hosseinpour Feizi, M.A.; Dastmalchi, S. Structure-based investigation of rat aldehyde oxidase inhibition by flavonoids (2013), Xenobiotica, 43, 661-670.
[Choughule 2015] Choughule, K.V.; Joswig-Jones, C.A.; Jones, J.P. Interspecies differences in the metabolism of methotrexate: An insight into the active site differences between human and rabbit aldehyde oxidase (2015), Biochem. Pharmacol., 96, 288-295.
[Zhang 2018] Zhang, J.W.; Xiao, W.; Gao, Z.T.; Yu, Z.T.; Zhang, J.Y.J. Metabolism of c-Met kinase inhibitors containing quinoline by aldehyde oxidase, electron donating, and steric hindrance effect (2018), Drug Metab. Dispos., 46, 1847-1855 .